Type: synthetic organic

Targets:
1. mechanistic target of rapamycin kinase [MTOR] (inhibitor, inhibition; pIC50 7.5; human; PMID 19584227)
2. phosphatidylinositol-4,5-bisphosphate 3-kinase catalytic subunit alpha [PIK3CA] (inhibitor, inhibition; pIC50 8.7; human; PMID 19584227)
3. phosphatidylinositol-4,5-bisphosphate 3-kinase catalytic subunit beta [PIK3CB] (inhibitor, inhibition; pIC50 8.5; human; PMID 19584227)
4. phosphatidylinositol-4,5-bisphosphate 3-kinase catalytic subunit delta [PIK3CD] (inhibitor, inhibition; pIC50 8.5; human; PMID 19584227)
5. phosphatidylinositol-4,5-bisphosphate 3-kinase catalytic subunit gamma [PIK3CG] (inhibitor, inhibition; pIC50 7.8; human; PMID 19584227)
6. phosphatidylinositol-4-phosphate 3-kinase catalytic subunit type 2 beta [PIK3C2B] (inhibitor, inhibition; pIC50 8.0; human; PMID 17601739)
7. protein kinase, DNA-activated, catalytic subunit [PRKDC] (inhibitor, inhibition; pIC50 7.6; human; PMID 19584227)

Ligand: PI-103